MNXR155906: DM dca3s(c)

Reaction: Deoxycholic acid 3-sulfate (MNXM1092802) [side 1] = Deoxycholic acid 3-sulfate (MNXM1092802) [side 2]
Mass and charge balanced. Transport between compartments.
Compounds:
- Deoxycholic acid 3-sulfate (MNXM1092802; biggM:dca3s)

The same reaction in each source database:
- BiGG DM_dca3s_c (DM dca3s(c)): Deoxycholic acid 3-sulfate [model boundary] = Deoxycholic acid 3-sulfate [cytosol]
- BiGG EX_dca3s_e (EX dca3s(e)): Deoxycholic acid 3-sulfate [model boundary] = Deoxycholic acid 3-sulfate [extracellular]
